SynGO synapse annotation of C1ql2
Organism: Mus musculus
Type: Gene Ontology causal activity model
Rationale: Fig.5: "Nrx3-C1ql2/3 Signaling Recruits KARs in Cultured Hippocampal Neurons" - "To define the roles for Nrx3-C1ql2/3 interactions in organizing KAR-containing synapses, we expressed Nrx3β+SS525b together with C1ql2 and C1ql3 (C1ql2+3) on the surface of HEK293 cells and cocultured them with C1ql2/3 null hippocampal neurons. We found that endogenous GluK2/3, as well as neuroligin 1 (NL1, a receptor that binds to all Nrx isoforms) and PSD95, accumulated in hippocampal neurons contacting HEK293 cells (Figure 5A). ". Experimental description: - Dissociated neurons were from mice. lacking a corresponding gene to confirm antibody specificity. (Legend Fig. 1A, p. 754) - Overexpressed C1QL2_MOUSE, Complement C1q-like protein 2, C1ql2, C1q/TNF-related protein 10 is of rat species: "A series of constructs for Mus musculus C1ql2 proteins (NP_997116) and C1ql3 proteins (NP_694795) with an N-terminal or a C-terminal hemagglutinin (HA)-tag were amplified by PCR"

Annotated activities:
1. activity of C1ql2 [cell-based assay, confocal microscopy, over expression analysis: PMID 27133466]
   part of: postsynaptic density assembly (occurs in glutamatergic synapse (part of hippocampal formation)) [PMID 27133466]

Gene products: C1ql2